Organism: Neisseria gonorrhoeae (strain ATCC 700825 / FA 1090)

Member: tRNA (guanine-N(7)-)-methyltransferase, gene trmB (NGO_0575), UniProt Q5F929, EC 2.1.1.33
  guanosine(46) in tRNA + S-adenosyl-L-methionine = N(7)-methylguanosine(46) in tRNA + S-adenosyl-L-homocysteine [RHEA:42708]
  Evidence for the pathway: by sequence model

Pathway: N(7)-methylguanine-tRNA biosynthesis (trna modification) in Neisseria gonorrhoeae (strain ATCC 700825 / FA 1090).
